Curated chemical-gene interactions, Comparative Toxicogenomics Database
Organism: Rattus norvegicus

The compound results in increased expression of mRNA:
- Tnf (PMID 15135310)

Compound: pulegone (MeSH C039648)
